sterol biosynthesis (methylotrophs)

Organisms with evidence: Methylococcus capsulatus, Saccharomyces cerevisiae, Homo sapiens
Source: MetaCyc
The source copy stores no step order; order and directions below are inferred from shared metabolites.

Identifier: PWY-8026
Pathway class: Sterol Biosynthesis
Expected taxonomic range: Methylococcales

Reactions in order:
1. lanosterol + 3 oxygen + 6 reduced ferredoxin [iron-sulfur] cluster + 5 H+ => 4,4-dimethyl-5-α-cholesta-8,14,24-trien-3-β-ol + formate + 6 oxidized ferredoxin [iron-sulfur] cluster + 4 H2O (EC 1.14.15.36; RXN-20130)
   enzyme: lanosterol 14α-demethylase [Methylococcus capsulatus], encoded by cyp51 (Q603T8)
2. 4,4-dimethyl-5-α-cholesta-8,14,24-trien-3-β-ol + NADPH + H+ => 14-demethyllanosterol + NADP+ (EC 1.3.1.70; RXN66-306)
   enzyme: C-14 sterol reductase [Saccharomyces cerevisiae], encoded by ERG24 (YNL280C); inhibited by fenpropimorph
   enzyme: 4,4-dimethyl-5α-cholesta-8,24-dien-3β-ol:NADP+ Δ14-oxidoreductase [Homo sapiens], encoded by LBR (Q14739); inhibited by 2,6-dimethyl-4-tridecyl-morpholine, cis-fenpropimorph; located in nuclear inner membrane
3. 14-demethyllanosterol + 3 oxygen + 3 NADH + 2 H+ => 4β-carboxy-4α-methyl-5α-cholesta-8,24-dien-3β-ol + 3 NAD+ + 4 H2O (EC 1.14.13.246; RXN-20115)
   enzyme: 14-demethyllanosterol monooxygenase [Methylococcus capsulatus], encoded by sdmA (MCA1016); cofactors: a Rieske [2Fe-2S] iron-sulfur cluster
4. 4β-carboxy-4α-methyl-5α-cholesta-8,24-dien-3β-ol + NAD(P)+ => 3-dehydro-4-methylzymosterol + NAD(P)H + CO2 (EC 1.1.1.417; RXN-20116)
   enzyme: 4β-carboxy-4α-methyl-5α-cholesta-8,24-dien-3β-ol 3-dehydrogenase (decarboxylating) [Methylococcus capsulatus], encoded by sdmB (MCA1017)
5. H+ + 3-dehydro-4-methylzymosterol + NADPH => 4α-methyl-5α-cholesta-8,24-dien-3β-ol + NADP+ (EC 1.1.1.270; RXN66-314)
   enzyme: 4α-methylzymosterol 3-dehydrogenase [Homo sapiens], encoded by HSD17B7 (UNQ2563/PRO6243); located in endoplasmic reticulum membrane
   enzyme: 3-keto-4-methylzymosterol reductase [Saccharomyces cerevisiae], encoded by ERG27 (YLR100W); located in endoplasmic reticulum lumen
   enzyme: 3-dehydro-4-methylzymosterol 3-reductase [Methylococcus capsulatus], encoded by sdmB (MCA1017)
6. 4α-methyl-5α-cholesta-8,24-dien-3β-ol + NADPH + H+ => 4α-methyl-5α-cholesta-8-en-3-ol + NADP+ (EC 1.3.1.72; RXN-20117)
   enzyme: 4α-methyl-5α-cholesta-8,24-dien-3β-ol C-24 reductase [Methylococcus capsulatus], encoded by dhcR24 (Q608T5)
7. 14-demethyllanosterol + NADPH + H+ => 4,4-dimethyl-5α-cholesta-8-en-3β-ol + NADP+ (EC 1.3.1.72; RXN-20119)
   enzyme: 4-demethyllanosterol C-24 reductase [Methylococcus capsulatus], encoded by dhcR24 (Q608T5)
   follows step 2
8. 4,4-dimethyl-5α-cholesta-8-en-3β-ol + 3 oxygen + 3 NADH + 2 H+ => 4β-carboxy-4α-methyl-5α-cholesta-8-en-3β-ol + 3 NAD+ + 4 H2O (EC 1.14.13.246; RXN-20123)
   enzyme: 4,4-dimethyl-5α-cholesta-8-en-3β-ol monooxygenase [Methylococcus capsulatus], encoded by sdmA (MCA1016); cofactors: a Rieske [2Fe-2S] iron-sulfur cluster
9. 4β-carboxy-4α-methyl-5α-cholesta-8-en-3β-ol + NAD(P)+ => 4α-methyl-5α-cholesta-8-en-3-one + NAD(P)H + CO2 (EC 1.1.1.417; RXN-20125)
   enzyme: 4β-carboxy-4α-methyl-5α-cholesta-8-en-3β-ol 3-dehydrogenase (decarboxylating) [Methylococcus capsulatus], encoded by sdmB (MCA1017)
10. 4α-methyl-5α-cholesta-8-en-3-one + NADPH + H+ => 4α-methyl-5α-cholesta-8-en-3-ol + NADP+ (EC 1.1.1.270; RXN66-19)
   enzyme: 4α-methyl-5α-cholesta-8-en-3-one reductase [Homo sapiens], encoded by HSD17B7 (UNQ2563/PRO6243); located in endoplasmic reticulum membrane
   enzyme: 4α-methyl-5α-cholesta-8-en-3-one 3-reductase [Methylococcus capsulatus], encoded by sdmB (MCA1017)
11. 4α-methyl-5α-cholesta-8-en-3-ol => 4-methylcholesta-8(14)-en-3-ol (RXN-20118)
   no enzyme is linked to this step in the database
   follows step 6

Genes (8): cyp51, ERG24, LBR, sdmA, sdmB, HSD17B7, ERG27, dhcR24
